A pathway in Homo sapiens.

How the pathway is wired:
- cell leads to cell
- cell leads to cell (dashed line)

Also drawn, without a connecting line: WNT7A; WNT3; WNT3A; WNT5A; FZD1; FZD3; LRP6; CCND1; NEUROG2; NEUROD1; PROX1

Members (11): WNT7A, WNT3, WNT3A, WNT5A, FZD1, FZD3, CCND1, NEUROG2, NEUROD1, PROX1, LRP6

Pathway name: Wnt signaling in adult hippocampal neurogenesis
Organism: Homo sapiens. WikiPathways WP5536.
Classified as: neuronal stem cell; neuroblast (sensu Vertebrata); neuron

The adult hippocampus generates new neurons in the dentate gyrus of the hippocampus.  Type 1 neural stem cells (NSCs) undergo asymmetric division to generate type 2 progenitor cells (subtypes 2a and 2b), which further differentiate into type 3 cells or neuroblasts.  These neuroblasts then mature into immature neurons, eventually developing into fully mature granule cells.  The lower panel shows the timeframes during which Wnt ligands, Frizzled (FZD) receptors, co-receptors, downstream Wnt signaling pathways, and Wnt target genes are active (refer to main text for specifics). Abbreviations: DG: dentate gyrus, ML: molecular layer, GCL: granule cell layer, SGZ: subgranular zone.

Inspired by Figure 1 in Arredondo.

Linked pathways: Wnt / B-catenin; Wnt / Ca2+; Wnt / PCP
Diagram labels: CA1; Mature neuron; Hippocampus; Immature neuron; Neural stem cell; Intermediate progenitor cell; Neuroblast; SGZ; Type 1; Type 2a; Type 2b; Type 3; Wnt ligands; FZD receptors and co-receptors; Wnt signaling cascades; Wnt target genes
References:
- Arredondo SB et al. (2020) Role of Wnt Signaling in Adult Hippocampal Neurogenesis in Health and Disease. Front Cell Dev Biol. PMID 33042988